IolR regulon
Streptomyces griseus subsp. griseus NBRC 13350, RegPrecise 3

Biological process: Inositol utilization
Regulator family: GntR/Others
Regulator locus tag: SGR_1276
Regulog: IolR - Streptomycetaceae
Regulator type: Transcription factor
Size: 11 genes in 5 operons
Method: comparative genomics reconstruction; positions are relative to the first gene's start codon

Regulated operons:
Operon iolE
  Site: ATTTTGTCCGGACATTCG at -64 (score 5.3)
  iolE (SGR_4833): Inosose dehydratase (EC 4.2.1.44)
Operon iolTA2-iolTB2-iolTC2
  Site: GGTAGGTCCGGACACCTG at -192 (score 3.5)
  iolTA2 (SGR_1275): Inositol ABC transport system, sugar-binding protein
  iolTB2 (SGR_1274): Inositol ABC transport system, permease protein
  iolTC2 (SGR_1273): Inositol ABC transport system, ATP-binding protein
Operon iolR
  Sites: CGTTTGTCCTGACAAATG at -93 (score 5.3); GCTTTGTCCGGACAAGCG at -33 (score 5.1)
  iolR (SGR_1276): Inositol utilization transcriptional regulator, GntR family
Operon iolC-iolJ-iolB-iolD-iolA
  Site: CGAATGTCCGGACAAAAT at -82 (score 5.3)
  iolC (SGR_4834): 5-keto-2-deoxygluconokinase (EC 2.7.1.92)
  iolJ (SGR_4835): 5-keto-2-deoxy-D-gluconate-6 phosphate aldolase (EC 4.1.2.29)
  iolB (SGR_4836): 5-deoxy-glucuronate isomerase (EC 5.3.1.-)
  iolD (SGR_4837): Epi-inositol hydrolase (EC 3.7.1.-)
  iolA (SGR_4838): Methylmalonate-semialdehyde dehydrogenase (EC 1.2.1.27)
Operon iolG
  Sites: CGCTTGTCCGGACAAAGC at -116 (score 5.1); CATTTGTCAGGACAAACG at -56 (score 5.3)
  iolG (SGR_1277): Inositol 2-dehydrogenase (EC 1.1.1.18 )
